Organism: Gloeobacter violaceus (strain ATCC 29082 / PCC 7421)

Sub-pathway: L-threonine from L-aspartate
Step 4 of 5: Homoserine kinase, gene thrB (gll1127), UniProt Q7NLJ6, EC 2.7.1.39
  L-homoserine + ATP = O-phospho-L-homoserine + ADP + H(+) [RHEA:13985]
  Location: Cytoplasm
  Function: Catalyzes the ATP-dependent phosphorylation of L-homoserine to L-homoserine phosphate.
  Evidence for the pathway: by sequence model

Pathway: L-threonine biosynthesis (amino-acid biosynthesis) in Gloeobacter violaceus (strain ATCC 29082 / PCC 7421).
